Phosphoglycerolipid metabolism in Phaeodactylum tricornutum CCAP 1055/1 (part 5 of 5)
Subsystem of iLB1027_lipid, a genome-scale metabolic model of Phaeodactylum tricornutum CCAP 1055/1. It holds 628 reactions and 32 genes.

reaction | equation | compartment | EC | gene rule | PMID
ETHAPT_DHA_LNA_c: CDP-ethanolamine: diacylglycerol ethanolamine phosphotransferase (22:6(4Z,7Z,10Z,13Z,16Z,19Z)/18:2(9Z,12Z)) | 1,2-Diacyl-sn-glycerol(22:6(4Z,7Z,10Z,13Z,16Z,19Z)/18:2(9Z,12Z)) + CDPethanolamine => CMP + H+ + Phosphatidylethanolamine(22:6(4Z,7Z,10Z,13Z,16Z,19Z)/18:2(9Z,12Z)) | cytosol | - | PHATRDRAFT_37086 or PHATRDRAFT_33864 | -
ETHAPT_MYRS_GLNA_c: CDP-ethanolamine: diacylglycerol ethanolamine phosphotransferase (14:0/18:3(6Z,9Z,12Z)) | 1,2-Diacyl-sn-glycerol(14:0/18:3(6Z,9Z,12Z)) + CDPethanolamine => CMP + H+ + Phosphatidylethanolamine(14:0/18:3(6Z,9Z,12Z)) | cytosol | - | PHATRDRAFT_37086 or PHATRDRAFT_33864 | -
ETHAPT_PALM_GLNA_c: CDP-ethanolamine: diacylglycerol ethanolamine phosphotransferase (16:0/18:3(6Z,9Z,12Z)) | 1,2-Diacyl-sn-glycerol(16:0/18:3(6Z,9Z,12Z)) + CDPethanolamine => CMP + H+ + Phosphatidylethanolamine(16:0/18:3(6Z,9Z,12Z)) | cytosol | - | PHATRDRAFT_37086 or PHATRDRAFT_33864 | -
ETHAPT_HDE_GLNA_c: CDP-ethanolamine: diacylglycerol ethanolamine phosphotransferase (16:1(9Z)/18:3(6Z,9Z,12Z)) | 1,2-Diacyl-sn-glycerol(16:1(9Z)/18:3(6Z,9Z,12Z)) + CDPethanolamine => CMP + H+ + Phosphatidylethanolamine(16:1(9Z)/18:3(6Z,9Z,12Z)) | cytosol | - | PHATRDRAFT_37086 or PHATRDRAFT_33864 | -
ETHAPT_MYRS_ARA_c: CDP-ethanolamine: diacylglycerol ethanolamine phosphotransferase (14:0/20:4(5Z,8Z,11Z,14Z)) | 1,2-Diacyl-sn-glycerol(14:0/20:4(5Z,8Z,11Z,14Z)) + CDPethanolamine => CMP + H+ + Phosphatidylethanolamine(14:0/20:4(5Z,8Z,11Z,14Z)) | cytosol | - | PHATRDRAFT_37086 or PHATRDRAFT_33864 | -
ETHAPT_STC_GLNA_c: CDP-ethanolamine: diacylglycerol ethanolamine phosphotransferase (18:0/18:3(6Z,9Z,12Z)) | 1,2-Diacyl-sn-glycerol(18:0/18:3(6Z,9Z,12Z)) + CDPethanolamine => CMP + H+ + Phosphatidylethanolamine(18:0/18:3(6Z,9Z,12Z)) | cytosol | - | PHATRDRAFT_37086 or PHATRDRAFT_33864 | -
ETHAPT_LNA_GLNA_c: CDP-ethanolamine: diacylglycerol ethanolamine phosphotransferase (18:2(9Z,12Z)/18:3(6Z,9Z,12Z)) | 1,2-Diacyl-sn-glycerol(18:2(9Z,12Z)/18:3(6Z,9Z,12Z)) + CDPethanolamine => CMP + H+ + Phosphatidylethanolamine(18:2(9Z,12Z)/18:3(6Z,9Z,12Z)) | cytosol | - | PHATRDRAFT_37086 or PHATRDRAFT_33864 | -
ETHAPT_OLE_GLNA_c: CDP-ethanolamine: diacylglycerol ethanolamine phosphotransferase (18:1(9Z)/18:3(6Z,9Z,12Z)) | 1,2-Diacyl-sn-glycerol(18:1(9Z)/18:3(6Z,9Z,12Z)) + CDPethanolamine => CMP + H+ + Phosphatidylethanolamine(18:1(9Z)/18:3(6Z,9Z,12Z)) | cytosol | - | PHATRDRAFT_37086 or PHATRDRAFT_33864 | -
ETHAPT_EPA_GLNA_c: CDP-ethanolamine: diacylglycerol ethanolamine phosphotransferase (20:5(5Z,8Z,11Z,14Z,17Z)/18:3(6Z,9Z,12Z)) | 1,2-Diacyl-sn-glycerol(20:5(5Z,8Z,11Z,14Z,17Z)/18:3(6Z,9Z,12Z)) + CDPethanolamine => CMP + H+ + Phosphatidylethanolamine(20:5(5Z,8Z,11Z,14Z,17Z)/18:3(6Z,9Z,12Z)) | cytosol | - | PHATRDRAFT_37086 or PHATRDRAFT_33864 | -
ETHAPT_DHA_GLNA_c: CDP-ethanolamine: diacylglycerol ethanolamine phosphotransferase (22:6(4Z,7Z,10Z,13Z,16Z,19Z)/18:3(6Z,9Z,12Z)) | 1,2-Diacyl-sn-glycerol(22:6(4Z,7Z,10Z,13Z,16Z,19Z)/18:3(6Z,9Z,12Z)) + CDPethanolamine => CMP + H+ + Phosphatidylethanolamine(22:6(4Z,7Z,10Z,13Z,16Z,19Z)/18:3(6Z,9Z,12Z)) | cytosol | - | PHATRDRAFT_37086 or PHATRDRAFT_33864 | -
ETHAPT_PALM_ARA_c: CDP-ethanolamine: diacylglycerol ethanolamine phosphotransferase (16:0/20:4(5Z,8Z,11Z,14Z)) | 1,2-Diacyl-sn-glycerol(16:0/20:4(5Z,8Z,11Z,14Z)) + CDPethanolamine => CMP + H+ + Phosphatidylethanolamine(16:0/20:4(5Z,8Z,11Z,14Z)) | cytosol | - | PHATRDRAFT_37086 or PHATRDRAFT_33864 | -
ETHAPT_MYRS_ALNA_c: CDP-ethanolamine: diacylglycerol ethanolamine phosphotransferase (14:0/18:3(9Z,12Z,15Z)) | 1,2-Diacyl-sn-glycerol(14:0/18:3(9Z,12Z,15Z)) + CDPethanolamine => CMP + H+ + Phosphatidylethanolamine(14:0/18:3(9Z,12Z,15Z)) | cytosol | - | PHATRDRAFT_37086 or PHATRDRAFT_33864 | -
ETHAPT_HDE_ARA_c: CDP-ethanolamine: diacylglycerol ethanolamine phosphotransferase (16:1(9Z)/20:4(5Z,8Z,11Z,14Z)) | 1,2-Diacyl-sn-glycerol(16:1(9Z)/20:4(5Z,8Z,11Z,14Z)) + CDPethanolamine => CMP + H+ + Phosphatidylethanolamine(16:1(9Z)/20:4(5Z,8Z,11Z,14Z)) | cytosol | - | PHATRDRAFT_37086 or PHATRDRAFT_33864 | -
ETHAPT_STC_ARA_c: CDP-ethanolamine: diacylglycerol ethanolamine phosphotransferase (18:0/20:4(5Z,8Z,11Z,14Z)) | 1,2-Diacyl-sn-glycerol(18:0/20:4(5Z,8Z,11Z,14Z)) + CDPethanolamine => CMP + H+ + Phosphatidylethanolamine(18:0/20:4(5Z,8Z,11Z,14Z)) | cytosol | - | PHATRDRAFT_37086 or PHATRDRAFT_33864 | -
ETHAPT_LNA_ARA_c: CDP-ethanolamine: diacylglycerol ethanolamine phosphotransferase (18:2(9Z,12Z)/20:4(5Z,8Z,11Z,14Z)) | 1,2-Diacyl-sn-glycerol(18:2(9Z,12Z)/20:4(5Z,8Z,11Z,14Z)) + CDPethanolamine => CMP + H+ + Phosphatidylethanolamine(18:2(9Z,12Z)/20:4(5Z,8Z,11Z,14Z)) | cytosol | - | PHATRDRAFT_37086 or PHATRDRAFT_33864 | -
ETHAPT_OLE_ARA_c: CDP-ethanolamine: diacylglycerol ethanolamine phosphotransferase (18:1(9Z)/20:4(5Z,8Z,11Z,14Z)) | 1,2-Diacyl-sn-glycerol(18:1(9Z)/20:4(5Z,8Z,11Z,14Z)) + CDPethanolamine => CMP + H+ + Phosphatidylethanolamine(18:1(9Z)/20:4(5Z,8Z,11Z,14Z)) | cytosol | - | PHATRDRAFT_37086 or PHATRDRAFT_33864 | -
ETHAPT_EPA_ARA_c: CDP-ethanolamine: diacylglycerol ethanolamine phosphotransferase (20:5(5Z,8Z,11Z,14Z,17Z)/20:4(5Z,8Z,11Z,14Z)) | 1,2-Diacyl-sn-glycerol(20:5(5Z,8Z,11Z,14Z,17Z)/20:4(5Z,8Z,11Z,14Z)) + CDPethanolamine => CMP + H+ + Phosphatidylethanolamine(20:5(5Z,8Z,11Z,14Z,17Z)/20:4(5Z,8Z,11Z,14Z)) | cytosol | - | PHATRDRAFT_37086 or PHATRDRAFT_33864 | -
ETHAPT_DHA_ARA_c: CDP-ethanolamine: diacylglycerol ethanolamine phosphotransferase (22:6(4Z,7Z,10Z,13Z,16Z,19Z)/20:4(5Z,8Z,11Z,14Z)) | 1,2-Diacyl-sn-glycerol(22:6(4Z,7Z,10Z,13Z,16Z,19Z)/20:4(5Z,8Z,11Z,14Z)) + CDPethanolamine => CMP + H+ + Phosphatidylethanolamine(22:6(4Z,7Z,10Z,13Z,16Z,19Z)/20:4(5Z,8Z,11Z,14Z)) | cytosol | - | PHATRDRAFT_37086 or PHATRDRAFT_33864 | -
PETHMT_c: Phosphoethanolamine N-methyl transferase | S-Adenosyl-L-methionine + Ethanolamine phosphate <=> S-Adenosyl-L-homocysteine + H+ + N-Methylethanolamine phosphate | cytosol | - | PHATRDRAFT_39710 | -
PETHDMT_c: Phosphoethanolamine N-dimethyl transferase | S-Adenosyl-L-methionine + N-Methylethanolamine phosphate <=> S-Adenosyl-L-homocysteine + Phosphodimethylethanolamine + H+ | cytosol | - | PHATRDRAFT_39710 | -
PETHTMT_c: Phosphoethanolamine N-trimethyl transferase | S-Adenosyl-L-methionine + Phosphodimethylethanolamine <=> S-Adenosyl-L-homocysteine + Choline phosphate + H+ | cytosol | - | PHATRDRAFT_39710 | -
CHLPCTD: Choline phosphate cytididyltransferase | Choline phosphate + CTP + H+ => CDPcholine + Diphosphate | cytosol | 2.7.7.15 | PHATRDRAFT_44584 | -
LPEH160_sn1_c: Lysophosphatidylethanolamine hydrolase (16:0) | 1-Acyl-sn-glycero-3-phosphoethanolamine (n-C16:0) + H2O => Sn-Glycero-3-phosphoethanolamine + H+ + Hexadecanoate (n-C16:0) | cytosol | - | PHATRDRAFT_33720 or PHATRDRAFT_52268 | -
LPEH1619Z_sn1_c: Lysophosphatidylethanolamine hydrolase (16:1(9Z)) | 1-Acyl-sn-glycero-3-phosphoethanolamine (n-C16:1) + H2O => Sn-Glycero-3-phosphoethanolamine + H+ + Hexadecenoate (n-C16:1) | cytosol | - | PHATRDRAFT_33720 or PHATRDRAFT_52268 | -
LPLPS1AGPE180: Lysophospholipase (18:0) | 1-Acyl-sn-glycero-3-phosphoethanolamine (n-C18:0) + H2O => Sn-Glycero-3-phosphoethanolamine + H+ + Octadecanoate (n-C18:0) | cytosol | - | PHATRDRAFT_33720 or PHATRDRAFT_52268 | -
LPEH1819Z_sn1_c: Lysophosphatidylethanolamine hydrolase (18:1(9Z)) | 1-Acyl-sn-glycero-3-phosphoethanolamine (n-C18:1) + H2O => Sn-Glycero-3-phosphoethanolamine + H+ + Octadecenoate (n-C18:1) | cytosol | - | PHATRDRAFT_33720 or PHATRDRAFT_52268 | -
LPEH2055Z8Z11Z14Z17Z_sn1_c: Lysophosphatidylethanolamine hydrolase (20:5(5Z,8Z,11Z,14Z,17Z)) | 1-20:5(5Z,8Z,11Z,14Z,17Z)-2-lysophosphatidylethanolamine + H2O => Sn-Glycero-3-phosphoethanolamine + H+ + Timnodonic acid C20:5, n-3 | cytosol | - | PHATRDRAFT_33720 or PHATRDRAFT_52268 | -
LPEH2264Z7Z10Z13Z16Z19Z_sn1_c: Lysophosphatidylethanolamine hydrolase (22:6(4Z,7Z,10Z,13Z,16Z,19Z)) | 1-22:6(4Z,7Z,10Z,13Z,16Z,19Z)-2-lysophosphatidylethanolamine + H2O => Cervonic acid, C22:6 n-3 + Sn-Glycero-3-phosphoethanolamine + H+ | cytosol | - | PHATRDRAFT_33720 or PHATRDRAFT_52268 | -
LPEH1829Z12Z_sn1_c: Lysophosphatidylethanolamine hydrolase (18:2(9Z,12Z)) | 1-18:2(9Z,12Z)-2-lysophosphatidylethanolamine + H2O => Sn-Glycero-3-phosphoethanolamine + H+ + Linoleic acid (all cis C18:2) n-6 | cytosol | - | PHATRDRAFT_33720 or PHATRDRAFT_52268 | -
PGPP_PALM_PALM_h: Phosphatidylglycerol phosphate phosphatase (16:0/16:0) chloroplast | H2O + Phosphatidylglycerophosphate (dihexadecanoyl, n-C16:0) => Phosphatidylglycerol (dihexadecanoyl, n-C16:0) + Phosphate | chloroplast | - | - | -
PGD3TDS_PALM_HDE3T_h: Phosphatidylglycerol sn-2 palmitoyl delta 3 desaturase (16:0/16:1(3E)) chloroplast | 2 Reduced ferredoxin + 2 H+ + O2 + Phosphatidylglycerol (dihexadecanoyl, n-C16:0) => 2 Oxidized ferredoxin + 2 H2O + Phosphatidylglycerol(16:0/16:1(3E)) | chloroplast | - | PHATRDRAFT_5271 | -
G3PDH_m: Glycerol-3-phosphate dehydrogenase (NAD) | Glycerol 3-phosphate + Ubiquinone-9 <=> Dihydroxyacetone phosphate + Ubiquinol-9 | mitochondria | - | PHATRDRAFT_1129 | -
PAPA_STC_HDE_h: Phosphatidate phosphatase (18:0/16:1(9Z)) | H2O + 1-octadecanoyl-2-9-hexadecenoyl-sn-glycerol-3-phosphate => 1,2-Diacyl-sn-glycerol(18:0/16:1(9Z)) + Phosphate | chloroplast | - | PHATRDRAFT_32083 | -
PAPA_HDE_OLE_h: Phosphatidate phosphatase (16:1(9Z)/18:1(9Z)) | H2O + 1-9-hexadecenoyl-2-9-octadecenoyl-sn-glycerol-3-phosphate => 1,2-Diacyl-sn-glycerol(16:1(9Z)/18:1(9Z)) + Phosphate | chloroplast | - | PHATRDRAFT_32083 | -
PAPA160h: Phosphatidate phosphatase (n-C16:0) | H2O + 1,2-dihexadecanoyl-sn-glycerol 3-phosphate => 1,2-Diacyl-sn-glycerol (dihexadecanoyl, n-C16:0) + Phosphate | chloroplast | 3.1.3.4 | PHATRDRAFT_32083 | -
LPCAT_EPA_HDDE_c: 2-lysophosphatidylcholine O-acyl transferase (20:5(5Z,8Z,11Z,14Z,17Z)/16:2(9Z,12Z)) | 1-20:5(5Z,8Z,11Z,14Z,17Z)-2-lysophosphatidylcholine + (9Z,12Z)-hexadecadienyl-CoA => CoA + Phosphatidylcholine (20:5(5Z,8Z,11Z,14Z,17Z)/16:2(9Z,12Z)) | cytosol | - | PHATRDRAFT_20460 | -
PAPA_MYRS_LNA_c: Phosphatidate phosphatase(14:0/18:2(9Z,12Z)) | H2O + 1-tetradecanoyl-2-9,12-octadecadienoyl-sn-glycerol-3-phosphate => 1,2-Diacyl-sn-glycerol(14:0/18:2(9Z,12Z)) + Phosphate | cytosol | - | PHATRDRAFT_43773 or PHATRDRAFT_39949 or PHATRDRAFT_40261 | -
DAGK_MYRS_LNA_c: Diacylglycerol kinase(14:0/18:2(9Z,12Z)) | 1,2-Diacyl-sn-glycerol(14:0/18:2(9Z,12Z)) + ATP => ADP + H+ + 1-tetradecanoyl-2-9,12-octadecadienoyl-sn-glycerol-3-phosphate | cytosol | - | PHATRDRAFT_14202 | -
PAPA_PALM_LNA_c: Phosphatidate phosphatase(16:0/18:2(9Z,12Z)) | H2O + 1-hexadecanoyl-2-9,12-octadecadienoyl-sn-glycerol-3-phosphate => 1,2-Diacyl-sn-glycerol(16:0/18:2(9Z,12Z)) + Phosphate | cytosol | - | PHATRDRAFT_43773 or PHATRDRAFT_39949 or PHATRDRAFT_40261 | -
DAGK_PALM_LNA_c: Diacylglycerol kinase(16:0/18:2(9Z,12Z)) | 1,2-Diacyl-sn-glycerol(16:0/18:2(9Z,12Z)) + ATP => ADP + H+ + 1-hexadecanoyl-2-9,12-octadecadienoyl-sn-glycerol-3-phosphate | cytosol | - | PHATRDRAFT_14202 | -
CDPDAGS_PALM_LNA_c: CDP-diacylglycerol synthase(16:0/18:2(9Z,12Z)) | CTP + H+ + 1-hexadecanoyl-2-9,12-octadecadienoyl-sn-glycerol-3-phosphate => CDP-1,2-diacyl-sn-glycerol(16:0/18:2(9Z,12Z)) + Diphosphate | cytosol | - | PHATRDRAFT_draft559 or PHATRDRAFT_47250 | -
CDIPT_PALM_LNA_c: CDP-diacylglycerol: myo-inositol 3-phosphatidyl transferase (16:0/18:2(9Z,12Z)) | CDP-1,2-diacyl-sn-glycerol(16:0/18:2(9Z,12Z)) + Myo-Inositol => CMP + H+ + Phosphatidylinositol(16:0/18:2(9Z,12Z)) | cytosol | - | PHATRDRAFT_43010 | -
PAPA_HDE_LNA_c: Phosphatidate phosphatase(16:1(9Z)/18:2(9Z,12Z)) | H2O + 1-9-hexadecenoyl-2-9,12-octadecadienoyl-sn-glycerol-3-phosphate => 1,2-Diacyl-sn-glycerol(16:1(9Z)/18:2(9Z,12Z)) + Phosphate | cytosol | - | PHATRDRAFT_43773 or PHATRDRAFT_39949 or PHATRDRAFT_40261 | -
DAGK_HDE_LNA_c: Diacylglycerol kinase(16:1(9Z)/18:2(9Z,12Z)) | 1,2-Diacyl-sn-glycerol(16:1(9Z)/18:2(9Z,12Z)) + ATP => ADP + H+ + 1-9-hexadecenoyl-2-9,12-octadecadienoyl-sn-glycerol-3-phosphate | cytosol | - | PHATRDRAFT_14202 | -
CDPDAGS_HDE_LNA_c: CDP-diacylglycerol synthase(16:1(9Z)/18:2(9Z,12Z)) | CTP + H+ + 1-9-hexadecenoyl-2-9,12-octadecadienoyl-sn-glycerol-3-phosphate => CDP-1,2-diacyl-sn-glycerol(16:1(9Z)/18:2(9Z,12Z)) + Diphosphate | cytosol | - | PHATRDRAFT_draft559 or PHATRDRAFT_47250 | -
CDIPT_HDE_LNA_c: CDP-diacylglycerol: myo-inositol 3-phosphatidyl transferase (16:1(9Z)/18:2(9Z,12Z)) | CDP-1,2-diacyl-sn-glycerol(16:1(9Z)/18:2(9Z,12Z)) + Myo-Inositol => CMP + H+ + Phosphatidylinositol(16:1(9Z)/18:2(9Z,12Z)) | cytosol | - | PHATRDRAFT_43010 | -
PAPA_STC_LNA_c: Phosphatidate phosphatase(18:0/18:2(9Z,12Z)) | H2O + 1-octadecanoyl-2-9,12-octadecadienoyl-sn-glycerol-3-phosphate => 1,2-Diacyl-sn-glycerol(18:0/18:2(9Z,12Z)) + Phosphate | cytosol | - | PHATRDRAFT_43773 or PHATRDRAFT_39949 or PHATRDRAFT_40261 | -
DAGK_STC_LNA_c: Diacylglycerol kinase(18:0/18:2(9Z,12Z)) | 1,2-Diacyl-sn-glycerol(18:0/18:2(9Z,12Z)) + ATP => ADP + H+ + 1-octadecanoyl-2-9,12-octadecadienoyl-sn-glycerol-3-phosphate | cytosol | - | PHATRDRAFT_14202 | -
PAPA_LNA_MYRS_c: Phosphatidate phosphatase(18:2(9Z,12Z)/14:0) | H2O + 1-9,12-octadecadienoyl-2-tetradecanoyl-sn-glycerol-3-phosphate => 1,2-Diacyl-sn-glycerol(18:2(9Z,12Z)/14:0) + Phosphate | cytosol | - | PHATRDRAFT_43773 or PHATRDRAFT_39949 or PHATRDRAFT_40261 | -
DAGK_LNA_MYRS_c: Diacylglycerol kinase(18:2(9Z,12Z)/14:0) | 1,2-Diacyl-sn-glycerol(18:2(9Z,12Z)/14:0) + ATP => ADP + H+ + 1-9,12-octadecadienoyl-2-tetradecanoyl-sn-glycerol-3-phosphate | cytosol | - | PHATRDRAFT_14202 | -
PAPA_LNA_PALM_c: Phosphatidate phosphatase(18:2(9Z,12Z)/16:0) | H2O + 1-9,12-octadecadienoyl-2-hexadecanoyl-sn-glycerol-3-phosphate => 1,2-Diacyl-sn-glycerol(18:2(9Z,12Z)/16:0) + Phosphate | cytosol | - | PHATRDRAFT_43773 or PHATRDRAFT_39949 or PHATRDRAFT_40261 | -
DAGK_LNA_PALM_c: Diacylglycerol kinase(18:2(9Z,12Z)/16:0) | 1,2-Diacyl-sn-glycerol(18:2(9Z,12Z)/16:0) + ATP => ADP + H+ + 1-9,12-octadecadienoyl-2-hexadecanoyl-sn-glycerol-3-phosphate | cytosol | - | PHATRDRAFT_14202 | -
CDPDAGS_LNA_PALM_c: CDP-diacylglycerol synthase(18:2(9Z,12Z)/16:0) | CTP + H+ + 1-9,12-octadecadienoyl-2-hexadecanoyl-sn-glycerol-3-phosphate => CDP-1,2-diacyl-sn-glycerol(18:2(9Z,12Z)/16:0) + Diphosphate | cytosol | - | PHATRDRAFT_draft559 or PHATRDRAFT_47250 | -
CDIPT_LNA_PALM_c: CDP-diacylglycerol: myo-inositol 3-phosphatidyl transferase (18:2(9Z,12Z)/16:0) | CDP-1,2-diacyl-sn-glycerol(18:2(9Z,12Z)/16:0) + Myo-Inositol => CMP + H+ + Phosphatidylinositol(18:2(9Z,12Z)/16:0) | cytosol | - | PHATRDRAFT_43010 | -
PAPA_LNA_HDE_c: Phosphatidate phosphatase(18:2(9Z,12Z)/16:1(9Z)) | H2O + 1-9,12-octadecadienoyl-2-9-hexadecenoyl-sn-glycerol-3-phosphate => 1,2-Diacyl-sn-glycerol(18:2(9Z,12Z)/16:1(9Z)) + Phosphate | cytosol | - | PHATRDRAFT_43773 or PHATRDRAFT_39949 or PHATRDRAFT_40261 | -
DAGK_LNA_HDE_c: Diacylglycerol kinase(18:2(9Z,12Z)/16:1(9Z)) | 1,2-Diacyl-sn-glycerol(18:2(9Z,12Z)/16:1(9Z)) + ATP => ADP + H+ + 1-9,12-octadecadienoyl-2-9-hexadecenoyl-sn-glycerol-3-phosphate | cytosol | - | PHATRDRAFT_14202 | -
CDPDAGS_LNA_HDE_c: CDP-diacylglycerol synthase(18:2(9Z,12Z)/16:1(9Z)) | CTP + H+ + 1-9,12-octadecadienoyl-2-9-hexadecenoyl-sn-glycerol-3-phosphate => CDP-1,2-diacyl-sn-glycerol(18:2(9Z,12Z)/16:1(9Z)) + Diphosphate | cytosol | - | PHATRDRAFT_draft559 or PHATRDRAFT_47250 | -
CDIPT_LNA_HDE_c: CDP-diacylglycerol: myo-inositol 3-phosphatidyl transferase (18:2(9Z,12Z)/16:1(9Z)) | CDP-1,2-diacyl-sn-glycerol(18:2(9Z,12Z)/16:1(9Z)) + Myo-Inositol => CMP + H+ + Phosphatidylinositol(18:2(9Z,12Z)/16:1(9Z)) | cytosol | - | PHATRDRAFT_43010 | -
PAPA_OLE_GLNA_c: Phosphatidate phosphatase(18:1(9Z)/18:3(6Z,9Z,12Z)) | H2O + 1-9-octadecenoyl-2-6,9,12-octadecatrienoyl-sn-glycerol-3-phosphate => 1,2-Diacyl-sn-glycerol(18:1(9Z)/18:3(6Z,9Z,12Z)) + Phosphate | cytosol | - | PHATRDRAFT_43773 or PHATRDRAFT_39949 or PHATRDRAFT_40261 | -
DAGK_OLE_GLNA_c: Diacylglycerol kinase(18:1(9Z)/18:3(6Z,9Z,12Z)) | 1,2-Diacyl-sn-glycerol(18:1(9Z)/18:3(6Z,9Z,12Z)) + ATP => ADP + H+ + 1-9-octadecenoyl-2-6,9,12-octadecatrienoyl-sn-glycerol-3-phosphate | cytosol | - | PHATRDRAFT_14202 | -
PAPA_EPA_GLNA_c: Phosphatidate phosphatase(20:5(5Z,8Z,11Z,14Z,17Z)/18:3(6Z,9Z,12Z)) | H2O + 1-5,8,11,14,17-eicosapentaenoyl-2-6,9,12-octadecatrienoyl-sn-glycerol-3-phosphate => 1,2-Diacyl-sn-glycerol(20:5(5Z,8Z,11Z,14Z,17Z)/18:3(6Z,9Z,12Z)) + Phosphate | cytosol | - | PHATRDRAFT_43773 or PHATRDRAFT_39949 or PHATRDRAFT_40261 | -
DAGK_EPA_GLNA_c: Diacylglycerol kinase(20:5(5Z,8Z,11Z,14Z,17Z)/18:3(6Z,9Z,12Z)) | 1,2-Diacyl-sn-glycerol(20:5(5Z,8Z,11Z,14Z,17Z)/18:3(6Z,9Z,12Z)) + ATP => ADP + H+ + 1-5,8,11,14,17-eicosapentaenoyl-2-6,9,12-octadecatrienoyl-sn-glycerol-3-phosphate | cytosol | - | PHATRDRAFT_14202 | -
PAPA_DHA_GLNA_c: Phosphatidate phosphatase(22:6(4Z,7Z,10Z,13Z,16Z,19Z)/18:3(6Z,9Z,12Z)) | H2O + 1-4,7,10,13,16,19-docosahexaenoyl-2-6,9,12-octadecatrienoyl-sn-glycerol-3-phosphate => 1,2-Diacyl-sn-glycerol(22:6(4Z,7Z,10Z,13Z,16Z,19Z)/18:3(6Z,9Z,12Z)) + Phosphate | cytosol | - | PHATRDRAFT_43773 or PHATRDRAFT_39949 or PHATRDRAFT_40261 | -
DAGK_DHA_GLNA_c: Diacylglycerol kinase(22:6(4Z,7Z,10Z,13Z,16Z,19Z)/18:3(6Z,9Z,12Z)) | 1,2-Diacyl-sn-glycerol(22:6(4Z,7Z,10Z,13Z,16Z,19Z)/18:3(6Z,9Z,12Z)) + ATP => ADP + H+ + 1-4,7,10,13,16,19-docosahexaenoyl-2-6,9,12-octadecatrienoyl-sn-glycerol-3-phosphate | cytosol | - | PHATRDRAFT_14202 | -
PAPA_MYRS_ALNA_c: Phosphatidate phosphatase(14:0/18:3(9Z,12Z,15Z)) | H2O + 1-tetradecanoyl-2-9,12,15-octadecatrienoyl-sn-glycerol-3-phosphate => 1,2-Diacyl-sn-glycerol(14:0/18:3(9Z,12Z,15Z)) + Phosphate | cytosol | - | PHATRDRAFT_43773 or PHATRDRAFT_39949 or PHATRDRAFT_40261 | -
DAGK_MYRS_ALNA_c: Diacylglycerol kinase(14:0/18:3(9Z,12Z,15Z)) | 1,2-Diacyl-sn-glycerol(14:0/18:3(9Z,12Z,15Z)) + ATP => ADP + H+ + 1-tetradecanoyl-2-9,12,15-octadecatrienoyl-sn-glycerol-3-phosphate | cytosol | - | PHATRDRAFT_14202 | -
PAPA_PALM_ALNA_c: Phosphatidate phosphatase(16:0/18:3(9Z,12Z,15Z)) | H2O + 1-hexadecanoyl-2-9,12,15-octadecatrienoyl-sn-glycerol-3-phosphate => 1,2-Diacyl-sn-glycerol(16:0/18:3(9Z,12Z,15Z)) + Phosphate | cytosol | - | PHATRDRAFT_43773 or PHATRDRAFT_39949 or PHATRDRAFT_40261 | -
DAGK_PALM_ALNA_c: Diacylglycerol kinase(16:0/18:3(9Z,12Z,15Z)) | 1,2-Diacyl-sn-glycerol(16:0/18:3(9Z,12Z,15Z)) + ATP => ADP + H+ + 1-hexadecanoyl-2-9,12,15-octadecatrienoyl-sn-glycerol-3-phosphate | cytosol | - | PHATRDRAFT_14202 | -
PAPA_HDE_ALNA_c: Phosphatidate phosphatase(16:1(9Z)/18:3(9Z,12Z,15Z)) | H2O + 1-9-hexadecenoyl-2-9,12,15-octadecatrienoyl-sn-glycerol-3-phosphate => 1,2-Diacyl-sn-glycerol(16:1(9Z)/18:3(9Z,12Z,15Z)) + Phosphate | cytosol | - | PHATRDRAFT_43773 or PHATRDRAFT_39949 or PHATRDRAFT_40261 | -
DAGK_HDE_ALNA_c: Diacylglycerol kinase(16:1(9Z)/18:3(9Z,12Z,15Z)) | 1,2-Diacyl-sn-glycerol(16:1(9Z)/18:3(9Z,12Z,15Z)) + ATP => ADP + H+ + 1-9-hexadecenoyl-2-9,12,15-octadecatrienoyl-sn-glycerol-3-phosphate | cytosol | - | PHATRDRAFT_14202 | -
PAPA_STC_ALNA_c: Phosphatidate phosphatase(18:0/18:3(9Z,12Z,15Z)) | H2O + 1-octadecanoyl-2-9,12,15-octadecatrienoyl-sn-glycerol-3-phosphate => 1,2-Diacyl-sn-glycerol(18:0/18:3(9Z,12Z,15Z)) + Phosphate | cytosol | - | PHATRDRAFT_43773 or PHATRDRAFT_39949 or PHATRDRAFT_40261 | -
DAGK_STC_ALNA_c: Diacylglycerol kinase(18:0/18:3(9Z,12Z,15Z)) | 1,2-Diacyl-sn-glycerol(18:0/18:3(9Z,12Z,15Z)) + ATP => ADP + H+ + 1-octadecanoyl-2-9,12,15-octadecatrienoyl-sn-glycerol-3-phosphate | cytosol | - | PHATRDRAFT_14202 | -
PAPA_LNA_ALNA_c: Phosphatidate phosphatase(18:2(9Z,12Z)/18:3(9Z,12Z,15Z)) | H2O + 1-9,12-octadecadienoyl-2-9,12,15-octadecatrienoyl-sn-glycerol-3-phosphate => 1,2-Diacyl-sn-glycerol(18:2(9Z,12Z)/18:3(9Z,12Z,15Z)) + Phosphate | cytosol | - | PHATRDRAFT_43773 or PHATRDRAFT_39949 or PHATRDRAFT_40261 | -
DAGK_LNA_ALNA_c: Diacylglycerol kinase(18:2(9Z,12Z)/18:3(9Z,12Z,15Z)) | 1,2-Diacyl-sn-glycerol(18:2(9Z,12Z)/18:3(9Z,12Z,15Z)) + ATP => ADP + H+ + 1-9,12-octadecadienoyl-2-9,12,15-octadecatrienoyl-sn-glycerol-3-phosphate | cytosol | - | PHATRDRAFT_14202 | -
PAPA_LNA_STC_c: Phosphatidate phosphatase(18:2(9Z,12Z)/18:0) | H2O + 1-9,12-octadecadienoyl-2-octadecanoyl-sn-glycerol-3-phosphate => 1,2-Diacyl-sn-glycerol(18:2(9Z,12Z)/18:0) + Phosphate | cytosol | - | PHATRDRAFT_43773 or PHATRDRAFT_39949 or PHATRDRAFT_40261 | -
DAGK_LNA_STC_c: Diacylglycerol kinase(18:2(9Z,12Z)/18:0) | 1,2-Diacyl-sn-glycerol(18:2(9Z,12Z)/18:0) + ATP => ADP + H+ + 1-9,12-octadecadienoyl-2-octadecanoyl-sn-glycerol-3-phosphate | cytosol | - | PHATRDRAFT_14202 | -
PAPA_LNA_OLE_c: Phosphatidate phosphatase(18:2(9Z,12Z)/18:1(9Z)) | H2O + 1-9,12-octadecadienoyl-2-9-octadecenoyl-sn-glycerol-3-phosphate => 1,2-Diacyl-sn-glycerol(18:2(9Z,12Z)/18:1(9Z)) + Phosphate | cytosol | - | PHATRDRAFT_43773 or PHATRDRAFT_39949 or PHATRDRAFT_40261 | -
DAGK_LNA_OLE_c: Diacylglycerol kinase(18:2(9Z,12Z)/18:1(9Z)) | 1,2-Diacyl-sn-glycerol(18:2(9Z,12Z)/18:1(9Z)) + ATP => ADP + H+ + 1-9,12-octadecadienoyl-2-9-octadecenoyl-sn-glycerol-3-phosphate | cytosol | - | PHATRDRAFT_14202 | -
PAPA_OLE_ALNA_c: Phosphatidate phosphatase(18:1(9Z)/18:3(9Z,12Z,15Z)) | H2O + 1-9-octadecenoyl-2-9,12,15-octadecatrienoyl-sn-glycerol-3-phosphate => 1,2-Diacyl-sn-glycerol(18:1(9Z)/18:3(9Z,12Z,15Z)) + Phosphate | cytosol | - | PHATRDRAFT_43773 or PHATRDRAFT_39949 or PHATRDRAFT_40261 | -
DAGK_OLE_ALNA_c: Diacylglycerol kinase(18:1(9Z)/18:3(9Z,12Z,15Z)) | 1,2-Diacyl-sn-glycerol(18:1(9Z)/18:3(9Z,12Z,15Z)) + ATP => ADP + H+ + 1-9-octadecenoyl-2-9,12,15-octadecatrienoyl-sn-glycerol-3-phosphate | cytosol | - | PHATRDRAFT_14202 | -
PAPA_EPA_ALNA_c: Phosphatidate phosphatase(20:5(5Z,8Z,11Z,14Z,17Z)/18:3(9Z,12Z,15Z)) | H2O + 1-5,8,11,14,17-eicosapentaenoyl-2-9,12,15-octadecatrienoyl-sn-glycerol-3-phosphate => 1,2-Diacyl-sn-glycerol(20:5(5Z,8Z,11Z,14Z,17Z)/18:3(9Z,12Z,15Z)) + Phosphate | cytosol | - | PHATRDRAFT_43773 or PHATRDRAFT_39949 or PHATRDRAFT_40261 | -
DAGK_EPA_ALNA_c: Diacylglycerol kinase(20:5(5Z,8Z,11Z,14Z,17Z)/18:3(9Z,12Z,15Z)) | 1,2-Diacyl-sn-glycerol(20:5(5Z,8Z,11Z,14Z,17Z)/18:3(9Z,12Z,15Z)) + ATP => ADP + H+ + 1-5,8,11,14,17-eicosapentaenoyl-2-9,12,15-octadecatrienoyl-sn-glycerol-3-phosphate | cytosol | - | PHATRDRAFT_14202 | -
PAPA_DHA_ALNA_c: Phosphatidate phosphatase(22:6(4Z,7Z,10Z,13Z,16Z,19Z)/18:3(9Z,12Z,15Z)) | H2O + 1-4,7,10,13,16,19-docosahexaenoyl-2-9,12,15-octadecatrienoyl-sn-glycerol-3-phosphate => 1,2-Diacyl-sn-glycerol(22:6(4Z,7Z,10Z,13Z,16Z,19Z)/18:3(9Z,12Z,15Z)) + Phosphate | cytosol | - | PHATRDRAFT_43773 or PHATRDRAFT_39949 or PHATRDRAFT_40261 | -
DAGK_DHA_ALNA_c: Diacylglycerol kinase(22:6(4Z,7Z,10Z,13Z,16Z,19Z)/18:3(9Z,12Z,15Z)) | 1,2-Diacyl-sn-glycerol(22:6(4Z,7Z,10Z,13Z,16Z,19Z)/18:3(9Z,12Z,15Z)) + ATP => ADP + H+ + 1-4,7,10,13,16,19-docosahexaenoyl-2-9,12,15-octadecatrienoyl-sn-glycerol-3-phosphate | cytosol | - | PHATRDRAFT_14202 | -
PAPA_MYRS_ARA_c: Phosphatidate phosphatase(14:0/20:4(5Z,8Z,11Z,14Z)) | H2O + 1-tetradecanoyl-2-5,8,11,14-eicosatetraenoyl-sn-glycerol-3-phosphate => 1,2-Diacyl-sn-glycerol(14:0/20:4(5Z,8Z,11Z,14Z)) + Phosphate | cytosol | - | PHATRDRAFT_43773 or PHATRDRAFT_39949 or PHATRDRAFT_40261 | -
DAGK_MYRS_ARA_c: Diacylglycerol kinase(14:0/20:4(5Z,8Z,11Z,14Z)) | 1,2-Diacyl-sn-glycerol(14:0/20:4(5Z,8Z,11Z,14Z)) + ATP => ADP + H+ + 1-tetradecanoyl-2-5,8,11,14-eicosatetraenoyl-sn-glycerol-3-phosphate | cytosol | - | PHATRDRAFT_14202 | -
PAPA_OLE_LNA_c: Phosphatidate phosphatase(18:1(9Z)/18:2(9Z,12Z)) | H2O + 1-9-octadecenoyl-2-9,12-octadecadienoyl-sn-glycerol-3-phosphate => 1,2-Diacyl-sn-glycerol(18:1(9Z)/18:2(9Z,12Z)) + Phosphate | cytosol | - | PHATRDRAFT_43773 or PHATRDRAFT_39949 or PHATRDRAFT_40261 | -
DAGK_OLE_LNA_c: Diacylglycerol kinase(18:1(9Z)/18:2(9Z,12Z)) | 1,2-Diacyl-sn-glycerol(18:1(9Z)/18:2(9Z,12Z)) + ATP => ADP + H+ + 1-9-octadecenoyl-2-9,12-octadecadienoyl-sn-glycerol-3-phosphate | cytosol | - | PHATRDRAFT_14202 | -
PAPA_LNA_EPA_c: Phosphatidate phosphatase(18:2(9Z,12Z)/20:5(5Z,8Z,11Z,14Z,17Z)) | H2O + 1-9,12-octadecadienoyl-2-5,8,11,14,17-eicosapentaenoyl-sn-glycerol-3-phosphate => 1,2-Diacyl-sn-glycerol(18:2(9Z,12Z)/20:5(5Z,8Z,11Z,14Z,17Z)) + Phosphate | cytosol | - | PHATRDRAFT_43773 or PHATRDRAFT_39949 or PHATRDRAFT_40261 | -
DAGK_LNA_EPA_c: Diacylglycerol kinase(18:2(9Z,12Z)/20:5(5Z,8Z,11Z,14Z,17Z)) | 1,2-Diacyl-sn-glycerol(18:2(9Z,12Z)/20:5(5Z,8Z,11Z,14Z,17Z)) + ATP => ADP + H+ + 1-9,12-octadecadienoyl-2-5,8,11,14,17-eicosapentaenoyl-sn-glycerol-3-phosphate | cytosol | - | PHATRDRAFT_14202 | -
CDPDAGS_LNA_EPA_c: CDP-diacylglycerol synthase(18:2(9Z,12Z)/20:5(5Z,8Z,11Z,14Z,17Z)) | CTP + H+ + 1-9,12-octadecadienoyl-2-5,8,11,14,17-eicosapentaenoyl-sn-glycerol-3-phosphate => CDP-1,2-diacyl-sn-glycerol(18:2(9Z,12Z)/20:5(5Z,8Z,11Z,14Z,17Z)) + Diphosphate | cytosol | - | PHATRDRAFT_draft559 or PHATRDRAFT_47250 | -
CDIPT_LNA_EPA_c: CDP-diacylglycerol: myo-inositol 3-phosphatidyl transferase (18:2(9Z,12Z)/20:5(5Z,8Z,11Z,14Z,17Z)) | CDP-1,2-diacyl-sn-glycerol(18:2(9Z,12Z)/20:5(5Z,8Z,11Z,14Z,17Z)) + Myo-Inositol => CMP + H+ + Phosphatidylinositol(18:2(9Z,12Z)/20:5(5Z,8Z,11Z,14Z,17Z)) | cytosol | - | PHATRDRAFT_43010 | -
PAPA_LNA_DHA_c: Phosphatidate phosphatase(18:2(9Z,12Z)/22:6(4Z,7Z,10Z,13Z,16Z,19Z)) | H2O + 1-9,12-octadecadienoyl-2-4,7,10,13,16,19-docosahexaenoyl-sn-glycerol-3-phosphate => 1,2-Diacyl-sn-glycerol(18:2(9Z,12Z)/22:6(4Z,7Z,10Z,13Z,16Z,19Z)) + Phosphate | cytosol | - | PHATRDRAFT_43773 or PHATRDRAFT_39949 or PHATRDRAFT_40261 | -
DAGK_LNA_DHA_c: Diacylglycerol kinase(18:2(9Z,12Z)/22:6(4Z,7Z,10Z,13Z,16Z,19Z)) | 1,2-Diacyl-sn-glycerol(18:2(9Z,12Z)/22:6(4Z,7Z,10Z,13Z,16Z,19Z)) + ATP => ADP + H+ + 1-9,12-octadecadienoyl-2-4,7,10,13,16,19-docosahexaenoyl-sn-glycerol-3-phosphate | cytosol | - | PHATRDRAFT_14202 | -
PAPA_EPA_LNA_c: Phosphatidate phosphatase(20:5(5Z,8Z,11Z,14Z,17Z)/18:2(9Z,12Z)) | H2O + 1-5,8,11,14,17-eicosapentaenoyl-2-9,12-octadecadienoyl-sn-glycerol-3-phosphate => 1,2-Diacyl-sn-glycerol(20:5(5Z,8Z,11Z,14Z,17Z)/18:2(9Z,12Z)) + Phosphate | cytosol | - | PHATRDRAFT_43773 or PHATRDRAFT_39949 or PHATRDRAFT_40261 | -
DAGK_EPA_LNA_c: Diacylglycerol kinase(20:5(5Z,8Z,11Z,14Z,17Z)/18:2(9Z,12Z)) | 1,2-Diacyl-sn-glycerol(20:5(5Z,8Z,11Z,14Z,17Z)/18:2(9Z,12Z)) + ATP => ADP + H+ + 1-5,8,11,14,17-eicosapentaenoyl-2-9,12-octadecadienoyl-sn-glycerol-3-phosphate | cytosol | - | PHATRDRAFT_14202 | -
CDPDAGS_EPA_LNA_c: CDP-diacylglycerol synthase(20:5(5Z,8Z,11Z,14Z,17Z)/18:2(9Z,12Z)) | CTP + H+ + 1-5,8,11,14,17-eicosapentaenoyl-2-9,12-octadecadienoyl-sn-glycerol-3-phosphate => CDP-1,2-diacyl-sn-glycerol(20:5(5Z,8Z,11Z,14Z,17Z)/18:2(9Z,12Z)) + Diphosphate | cytosol | - | PHATRDRAFT_draft559 or PHATRDRAFT_47250 | -
CDIPT_EPA_LNA_c: CDP-diacylglycerol: myo-inositol 3-phosphatidyl transferase (20:5(5Z,8Z,11Z,14Z,17Z)/18:2(9Z,12Z)) | CDP-1,2-diacyl-sn-glycerol(20:5(5Z,8Z,11Z,14Z,17Z)/18:2(9Z,12Z)) + Myo-Inositol => CMP + H+ + Phosphatidylinositol(20:5(5Z,8Z,11Z,14Z,17Z)/18:2(9Z,12Z)) | cytosol | - | PHATRDRAFT_43010 | -
PAPA_DHA_LNA_c: Phosphatidate phosphatase(22:6(4Z,7Z,10Z,13Z,16Z,19Z)/18:2(9Z,12Z)) | H2O + 1-4,7,10,13,16,19-docosahexaenoyl-2-9,12-octadecadienoyl-sn-glycerol-3-phosphate => 1,2-Diacyl-sn-glycerol(22:6(4Z,7Z,10Z,13Z,16Z,19Z)/18:2(9Z,12Z)) + Phosphate | cytosol | - | PHATRDRAFT_43773 or PHATRDRAFT_39949 or PHATRDRAFT_40261 | -
DAGK_DHA_LNA_c: Diacylglycerol kinase(22:6(4Z,7Z,10Z,13Z,16Z,19Z)/18:2(9Z,12Z)) | 1,2-Diacyl-sn-glycerol(22:6(4Z,7Z,10Z,13Z,16Z,19Z)/18:2(9Z,12Z)) + ATP => ADP + H+ + 1-4,7,10,13,16,19-docosahexaenoyl-2-9,12-octadecadienoyl-sn-glycerol-3-phosphate | cytosol | - | PHATRDRAFT_14202 | -
PAPA_MYRS_GLNA_c: Phosphatidate phosphatase(14:0/18:3(6Z,9Z,12Z)) | H2O + 1-tetradecanoyl-2-6,9,12-octadecatrienoyl-sn-glycerol-3-phosphate => 1,2-Diacyl-sn-glycerol(14:0/18:3(6Z,9Z,12Z)) + Phosphate | cytosol | - | PHATRDRAFT_43773 or PHATRDRAFT_39949 or PHATRDRAFT_40261 | -
DAGK_MYRS_GLNA_c: Diacylglycerol kinase(14:0/18:3(6Z,9Z,12Z)) | 1,2-Diacyl-sn-glycerol(14:0/18:3(6Z,9Z,12Z)) + ATP => ADP + H+ + 1-tetradecanoyl-2-6,9,12-octadecatrienoyl-sn-glycerol-3-phosphate | cytosol | - | PHATRDRAFT_14202 | -
PAPA_PALM_GLNA_c: Phosphatidate phosphatase(16:0/18:3(6Z,9Z,12Z)) | H2O + 1-hexadecanoyl-2-6,9,12-octadecatrienoyl-sn-glycerol-3-phosphate => 1,2-Diacyl-sn-glycerol(16:0/18:3(6Z,9Z,12Z)) + Phosphate | cytosol | - | PHATRDRAFT_43773 or PHATRDRAFT_39949 or PHATRDRAFT_40261 | -
DAGK_PALM_GLNA_c: Diacylglycerol kinase(16:0/18:3(6Z,9Z,12Z)) | 1,2-Diacyl-sn-glycerol(16:0/18:3(6Z,9Z,12Z)) + ATP => ADP + H+ + 1-hexadecanoyl-2-6,9,12-octadecatrienoyl-sn-glycerol-3-phosphate | cytosol | - | PHATRDRAFT_14202 | -
PAPA_HDE_GLNA_c: Phosphatidate phosphatase(16:1(9Z)/18:3(6Z,9Z,12Z)) | H2O + 1-9-hexadecenoyl-2-6,9,12-octadecatrienoyl-sn-glycerol-3-phosphate => 1,2-Diacyl-sn-glycerol(16:1(9Z)/18:3(6Z,9Z,12Z)) + Phosphate | cytosol | - | PHATRDRAFT_43773 or PHATRDRAFT_39949 or PHATRDRAFT_40261 | -
DAGK_HDE_GLNA_c: Diacylglycerol kinase(16:1(9Z)/18:3(6Z,9Z,12Z)) | 1,2-Diacyl-sn-glycerol(16:1(9Z)/18:3(6Z,9Z,12Z)) + ATP => ADP + H+ + 1-9-hexadecenoyl-2-6,9,12-octadecatrienoyl-sn-glycerol-3-phosphate | cytosol | - | PHATRDRAFT_14202 | -
PAPA_PALM_ARA_c: Phosphatidate phosphatase(16:0/20:4(5Z,8Z,11Z,14Z)) | H2O + 1-hexadecanoyl-2-5,8,11,14-eicosatetraenoyl-sn-glycerol-3-phosphate => 1,2-Diacyl-sn-glycerol(16:0/20:4(5Z,8Z,11Z,14Z)) + Phosphate | cytosol | - | PHATRDRAFT_43773 or PHATRDRAFT_39949 or PHATRDRAFT_40261 | -
DAGK_PALM_ARA_c: Diacylglycerol kinase(16:0/20:4(5Z,8Z,11Z,14Z)) | 1,2-Diacyl-sn-glycerol(16:0/20:4(5Z,8Z,11Z,14Z)) + ATP => ADP + H+ + 1-hexadecanoyl-2-5,8,11,14-eicosatetraenoyl-sn-glycerol-3-phosphate | cytosol | - | PHATRDRAFT_14202 | -
PAPA_HDE_ARA_c: Phosphatidate phosphatase(16:1(9Z)/20:4(5Z,8Z,11Z,14Z)) | H2O + 1-9-hexadecenoyl-2-5,8,11,14-eicosatetraenoyl-sn-glycerol-3-phosphate => 1,2-Diacyl-sn-glycerol(16:1(9Z)/20:4(5Z,8Z,11Z,14Z)) + Phosphate | cytosol | - | PHATRDRAFT_43773 or PHATRDRAFT_39949 or PHATRDRAFT_40261 | -
DAGK_HDE_ARA_c: Diacylglycerol kinase(16:1(9Z)/20:4(5Z,8Z,11Z,14Z)) | 1,2-Diacyl-sn-glycerol(16:1(9Z)/20:4(5Z,8Z,11Z,14Z)) + ATP => ADP + H+ + 1-9-hexadecenoyl-2-5,8,11,14-eicosatetraenoyl-sn-glycerol-3-phosphate | cytosol | - | PHATRDRAFT_14202 | -
PAPA_STC_ARA_c: Phosphatidate phosphatase(18:0/20:4(5Z,8Z,11Z,14Z)) | H2O + 1-octadecanoyl-2-5,8,11,14-eicosatetraenoyl-sn-glycerol-3-phosphate => 1,2-Diacyl-sn-glycerol(18:0/20:4(5Z,8Z,11Z,14Z)) + Phosphate | cytosol | - | PHATRDRAFT_43773 or PHATRDRAFT_39949 or PHATRDRAFT_40261 | -
DAGK_STC_ARA_c: Diacylglycerol kinase(18:0/20:4(5Z,8Z,11Z,14Z)) | 1,2-Diacyl-sn-glycerol(18:0/20:4(5Z,8Z,11Z,14Z)) + ATP => ADP + H+ + 1-octadecanoyl-2-5,8,11,14-eicosatetraenoyl-sn-glycerol-3-phosphate | cytosol | - | PHATRDRAFT_14202 | -
PAPA_LNA_ARA_c: Phosphatidate phosphatase(18:2(9Z,12Z)/20:4(5Z,8Z,11Z,14Z)) | H2O + 1-9,12-octadecadienoyl-2-5,8,11,14-eicosatetraenoyl-sn-glycerol-3-phosphate => 1,2-Diacyl-sn-glycerol(18:2(9Z,12Z)/20:4(5Z,8Z,11Z,14Z)) + Phosphate | cytosol | - | PHATRDRAFT_43773 or PHATRDRAFT_39949 or PHATRDRAFT_40261 | -
DAGK_LNA_ARA_c: Diacylglycerol kinase(18:2(9Z,12Z)/20:4(5Z,8Z,11Z,14Z)) | 1,2-Diacyl-sn-glycerol(18:2(9Z,12Z)/20:4(5Z,8Z,11Z,14Z)) + ATP => ADP + H+ + 1-9,12-octadecadienoyl-2-5,8,11,14-eicosatetraenoyl-sn-glycerol-3-phosphate | cytosol | - | PHATRDRAFT_14202 | -
PAPA_OLE_ARA_c: Phosphatidate phosphatase(18:1(9Z)/20:4(5Z,8Z,11Z,14Z)) | H2O + 1-9-octadecenoyl-2-5,8,11,14-eicosatetraenoyl-sn-glycerol-3-phosphate => 1,2-Diacyl-sn-glycerol(18:1(9Z)/20:4(5Z,8Z,11Z,14Z)) + Phosphate | cytosol | - | PHATRDRAFT_43773 or PHATRDRAFT_39949 or PHATRDRAFT_40261 | -
DAGK_OLE_ARA_c: Diacylglycerol kinase(18:1(9Z)/20:4(5Z,8Z,11Z,14Z)) | 1,2-Diacyl-sn-glycerol(18:1(9Z)/20:4(5Z,8Z,11Z,14Z)) + ATP => ADP + H+ + 1-9-octadecenoyl-2-5,8,11,14-eicosatetraenoyl-sn-glycerol-3-phosphate | cytosol | - | PHATRDRAFT_14202 | -
PAPA_EPA_ARA_c: Phosphatidate phosphatase(20:5(5Z,8Z,11Z,14Z,17Z)/20:4(5Z,8Z,11Z,14Z)) | H2O + 1-5,8,11,14,17-eicosapentaenoyl-2-5,8,11,14-eicosatetraenoyl-sn-glycerol-3-phosphate => 1,2-Diacyl-sn-glycerol(20:5(5Z,8Z,11Z,14Z,17Z)/20:4(5Z,8Z,11Z,14Z)) + Phosphate | cytosol | - | PHATRDRAFT_43773 or PHATRDRAFT_39949 or PHATRDRAFT_40261 | -
DAGK_EPA_ARA_c: Diacylglycerol kinase(20:5(5Z,8Z,11Z,14Z,17Z)/20:4(5Z,8Z,11Z,14Z)) | 1,2-Diacyl-sn-glycerol(20:5(5Z,8Z,11Z,14Z,17Z)/20:4(5Z,8Z,11Z,14Z)) + ATP => ADP + H+ + 1-5,8,11,14,17-eicosapentaenoyl-2-5,8,11,14-eicosatetraenoyl-sn-glycerol-3-phosphate | cytosol | - | PHATRDRAFT_14202 | -
PAPA_DHA_ARA_c: Phosphatidate phosphatase(22:6(4Z,7Z,10Z,13Z,16Z,19Z)/20:4(5Z,8Z,11Z,14Z)) | H2O + 1-4,7,10,13,16,19-docosahexaenoyl-2-5,8,11,14-eicosatetraenoyl-sn-glycerol-3-phosphate => 1,2-Diacyl-sn-glycerol(22:6(4Z,7Z,10Z,13Z,16Z,19Z)/20:4(5Z,8Z,11Z,14Z)) + Phosphate | cytosol | - | PHATRDRAFT_43773 or PHATRDRAFT_39949 or PHATRDRAFT_40261 | -
DAGK_DHA_ARA_c: Diacylglycerol kinase(22:6(4Z,7Z,10Z,13Z,16Z,19Z)/20:4(5Z,8Z,11Z,14Z)) | 1,2-Diacyl-sn-glycerol(22:6(4Z,7Z,10Z,13Z,16Z,19Z)/20:4(5Z,8Z,11Z,14Z)) + ATP => ADP + H+ + 1-4,7,10,13,16,19-docosahexaenoyl-2-5,8,11,14-eicosatetraenoyl-sn-glycerol-3-phosphate | cytosol | - | PHATRDRAFT_14202 | -
PAPA_STC_GLNA_c: Phosphatidate phosphatase(18:0/18:3(6Z,9Z,12Z)) | H2O + 1-octadecanoyl-2-6,9,12-octadecatrienoyl-sn-glycerol-3-phosphate => 1,2-Diacyl-sn-glycerol(18:0/18:3(6Z,9Z,12Z)) + Phosphate | cytosol | - | PHATRDRAFT_43773 or PHATRDRAFT_39949 or PHATRDRAFT_40261 | -
DAGK_STC_GLNA_c: Diacylglycerol kinase(18:0/18:3(6Z,9Z,12Z)) | 1,2-Diacyl-sn-glycerol(18:0/18:3(6Z,9Z,12Z)) + ATP => ADP + H+ + 1-octadecanoyl-2-6,9,12-octadecatrienoyl-sn-glycerol-3-phosphate | cytosol | - | PHATRDRAFT_14202 | -
PAPA_LNA_GLNA_c: Phosphatidate phosphatase(18:2(9Z,12Z)/18:3(6Z,9Z,12Z)) | H2O + 1-9,12-octadecadienoyl-2-6,9,12-octadecatrienoyl-sn-glycerol-3-phosphate => 1,2-Diacyl-sn-glycerol(18:2(9Z,12Z)/18:3(6Z,9Z,12Z)) + Phosphate | cytosol | - | PHATRDRAFT_43773 or PHATRDRAFT_39949 or PHATRDRAFT_40261 | -
DAGK_LNA_GLNA_c: Diacylglycerol kinase(18:2(9Z,12Z)/18:3(6Z,9Z,12Z)) | 1,2-Diacyl-sn-glycerol(18:2(9Z,12Z)/18:3(6Z,9Z,12Z)) + ATP => ADP + H+ + 1-9,12-octadecadienoyl-2-6,9,12-octadecatrienoyl-sn-glycerol-3-phosphate | cytosol | - | PHATRDRAFT_14202 | -